Data on one enzyme class from the literature (BRENDA)
Reaction: Similar to that of carboxypeptidase A (EC 3.4.17.1), but with a preference for bulkier C-terminal residues

Reaction and mechanism:
- Similar to that of carboxypeptidase A (EC 3.4.17.1), but with a preference for bulkier C-terminal residues (residues Glu270 and Arg127 are important for activity, the catalytic triad consists of Ile275, Tyr248, and Ala250, residues at positions 202, 254, and 268 are important for substrate specificity); Paralichthys olivaceus [Srivastava 2003]
- Similar to that of carboxypeptidase A (EC 3.4.17.1), but with a preference for bulkier C-terminal residues (structure-function relationship, activation mechanism); Homo sapiens [Jimenez 2003]

Natural substrates and products:
- the enzyme is not involved in development of Silver-Russell syndrome disease; Homo sapiens [Bentley 2003]

Substrates and products:
- carboxy-terminal amino acids with aromatic or branched aliphatic side chains are preferred; Rattus norvegicus [Gardell 1988]
- no measurable activity with benzyloxycarbonyl-Gly-Gly-Val, benzyloxycarbonyl-Gly-Gly-Ala und benzyloxycarbonyl-Gly-Gly-Ser. CPA2 is the only reported carboxypeptidase with specificity for C-terminal Trp residues; Homo sapiens [Reverter 1997]
- angiotensin II + H2O -> angiotensin-(1-7) + L-Phe; Rattus norvegicus [Pereira 2012]
- angiotensin-(1-12) + H2O -> angiotensin I + ? (product: conversion of Ang-(1-12) to Ang I proceeds through stepwise cleavage of C-terminal Tyr and Leu residues); Rattus norvegicus [Pereira 2012]
- benzyloxycarbonyl-Gly-Gly-Leu + H2O -> ?; Rattus norvegicus, Homo sapiens [Gardell 1988, Reverter 1997]
- benzyloxycarbonyl-Gly-Gly-Phe + H2O -> ?; Rattus norvegicus, Homo sapiens [Gardell 1988, Reverter 1997]
- benzyloxycarbonyl-Gly-Gly-Trp + H2O -> ?; Rattus norvegicus, Homo sapiens [Gardell 1988, Reverter 1997]
- benzyloxycarbonyl-Gly-Gly-Tyr + H2O -> ?; Homo sapiens [Reverter 1997]
- benzyloxycarbonyl-Gly-Phe + H2O -> ?; Rattus norvegicus, Homo sapiens [Gardell 1988, Reverter 1997]
- benzyloxycarbonyl-Gly-Trp + H2O -> ?; Rattus norvegicus, Homo sapiens [Gardell 1988, Reverter 1997]
- benzyloxycarbonyl-Gly-Tyr + H2O -> ?; Rattus norvegicus, Homo sapiens [Gardell 1988, Reverter 1997]
- benzyloxycarbonyl-Val-Phe + H2O -> benzyloxycarbonyl-Val + L-Phe; Rattus norvegicus [Pereira 2012]
- hippuryl-DL-phenyllactate + H2O -> hippuric acid + DL-phenyllactate (preferred substrate); Homo sapiens [Laethem 1996]
- hippuryl-L-phenylalanine + H2O -> hippuric acid + L-phenylalanine; Homo sapiens [Laethem 1996]
- methotrexate-alpha-(1-naphthyl)alanine + H2O -> methotrexate + (1-naphthyl)alanine; Homo sapiens [Laethem 1996]
- methotrexate-alpha-phenylalanine + H2O -> methotrexate + phenylalanine; Homo sapiens [Laethem 1996]

Metals and ions:
- the enzyme is a metallocarboxypeptidase containing the HXXE motif; Mayetiola destructor [Liu 2006]
- Zn2+ (zinc-metallopeptidase, binding residues are H69, E72, and H196); Paralichthys olivaceus [Srivastava 2003]

Activators (+):
- structure of the activation domain of the procarboxypeptidase A2, activation mechanism, overview; Homo sapiens [Jimenez 2003]
- the triad for binding of the activation peptide consists of Asp, Phe, and Trp residues; Paralichthys olivaceus [Srivastava 2003]

Inhibitors (-):
- 1,10-phenanthroline (1 mM, complete inhibition); Rattus norvegicus [Pereira 2012]
- latexin (a carboxypeptidase A inhibitor protein, inhibits mast-cell CPA, CPA1, and CPA2, is associated with granular structures distinct from secretory granules and lysosomes in peritoneal mast cells, purification from and expression analysis in peritoneal mast cell granules, overview); Rattus norvegicus [Uratani 2000]
- potato carboxypeptidase inhibitor (10 microM, complete inhibition); Rattus norvegicus [Pereira 2012]
- potato carboxypeptidase inhibitor (determination of hydrogen exchange in the slow exchange core of the inhibitor in different conformational stages using deuterated matrix-assisted laser desorption/ionization time-of-flight mass spectrometry, overview); Homo sapiens [Villanueva 2000]

KM:
- 0.016 mM for methotrexate-alpha-(1-naphthyl)alanine (pH 7.4, 25°C, recombinant enzyme); Homo sapiens [Laethem 1996]
- 0.056 mM for methotrexate-alpha-phenylalanine (pH 7.4, 25°C, recombinant enzyme); Homo sapiens [Laethem 1996]
- 0.125 mM for benzyloxycarbonyl-Gly-Gly-Tyr (pH 7.5, 25°C); Homo sapiens [Reverter 1997]
- 0.127 mM for benzyloxycarbonyl-Gly-Trp; Rattus norvegicus [Gardell 1988]
- 0.145 mM for Benzyloxycarbonyl-Gly-Tyr; Rattus norvegicus [Gardell 1988]
- 0.146 mM for benzyloxycarbonyl-Gly-Gly-Trp (pH 7.5, 25°C); Homo sapiens [Reverter 1997]
- 0.175 mM for Benzyloxycarbonyl-Gly-Tyr (pH 7.5, 25°C); Homo sapiens [Reverter 1997]
- 0.191 mM for angiotensin II (pH 8.1, 37°C); Rattus norvegicus [Pereira 2012]
- 0.261 mM for benzyloxycarbonyl-Gly-Trp (pH 7.5, 25°C); Homo sapiens [Reverter 1997]
- 0.314 mM for benzyloxycarbonyl-Gly-Gly-Phe; Rattus norvegicus [Gardell 1988]
- 0.372 mM for benzyloxycarbonyl-Gly-Gly-Phe (pH 7.5, 25°C); Homo sapiens [Reverter 1997]
- 0.49 mM for hippuryl-L-phenylalanine (pH 7.4, 25°C, recombinant enzyme); Homo sapiens [Laethem 1996]
- 2.028 mM for benzyloxycarbonyl-Gly-Trp (pH 7.5, 25°C); Homo sapiens [Reverter 1997]
- 2.27 mM for Benzyloxycarbonyl-Gly-Phe (pH 7.5, 25°C); Homo sapiens [Reverter 1997]
- 5.3 mM for benzyloxycarbonyl-Gly-Gly-Leu (pH 7.5, 25°C); Homo sapiens [Reverter 1997]
- 6.53 mM for benzyloxycarbonyl-Gly-Gly-Leu; Rattus norvegicus [Gardell 1988]

kcat:
- 11.8 s-1 for benzyloxycarbonyl-Gly-Gly-Leu (pH 7.5, 25°C); Homo sapiens [Reverter 1997]
- 14 s-1 for benzyloxycarbonyl-Gly-Gly-Leu; Rattus norvegicus [Gardell 1988]
- 14.4 s-1 for Benzyloxycarbonyl-Gly-Tyr; Rattus norvegicus [Gardell 1988]
- 16.1 s-1 for Benzyloxycarbonyl-Gly-Phe (pH 7.5, 25°C); Homo sapiens [Reverter 1997]
- 16.8 s-1 for Benzyloxycarbonyl-Gly-Phe; Rattus norvegicus [Gardell 1988]
- 22 s-1 for methotrexate-alpha-(1-naphthyl)alanine (pH 7.4, 25°C, recombinant enzyme); Homo sapiens [Laethem 1996]
- 26.6 s-1 for benzyloxycarbonyl-Gly-Trp; Rattus norvegicus [Gardell 1988]
- 5.1 s-1 for methotrexate-alpha-phenylalanine (pH 7.4, 25°C, recombinant enzyme); Homo sapiens [Laethem 1996]
- 58.1 s-1 for benzyloxycarbonyl-Gly-Gly-Phe (pH 7.5, 25°C); Homo sapiens [Reverter 1997]
- 70 s-1 for benzyloxycarbonyl-Gly-Gly-Tyr (pH 7.5, 25°C); Homo sapiens [Reverter 1997]
- 9.3 s-1 for hippuryl-L-phenylalanine (pH 7.4, 25°C, recombinant enzyme); Homo sapiens [Laethem 1996]
- 9.7 s-1 for Benzyloxycarbonyl-Gly-Tyr (pH 7.5, 25°C); Homo sapiens [Reverter 1997]
- 90.3 s-1 for benzyloxycarbonyl-Gly-Gly-Phe (pH 7.5, 25°C); Homo sapiens [Reverter 1997]
- 96.9 s-1 for benzyloxycarbonyl-Gly-Gly-Trp; Rattus norvegicus [Gardell 1988]

Specific activity:
- catalytic efficency of the purified recombinant enzyme; Homo sapiens [Laethem 1996]
- 2800 µmol/min/mg (purified recombinant enzyme, substrate hippuryl-L-phenyllactate); Homo sapiens [Laethem 1996]
- 8.7 µmol/min/mg (purified recombinant enzyme, substrate hippuryl-L-phenylalanine); Homo sapiens [Laethem 1996]

Source tissue:
- expression analysis in different larval development stages; Mayetiola destructor [Liu 2006]
- artery (mesenteric arterial bed, enzyme is identical with its pancreatic counterpart); Rattus norvegicus [Pereira 2012]
- cerebral cortex; Rattus norvegicus [Uratani 2000]
- embryo (quantitative expression analysis of CPA genes in fetal tissues, overview); Homo sapiens [Bentley 2003]
- gut; Mayetiola destructor [Liu 2006]
- intestine; Paralichthys olivaceus [Srivastava 2003]
- larva (80% of toal carboxypeptidas acitivity is located in the gut); Mayetiola destructor [Liu 2006]
- mast cell (peritoneal); Rattus norvegicus [Uratani 2000]
- neuron; Rattus norvegicus [Uratani 2000]
- pancreas; Rattus norvegicus, Homo sapiens, Paralichthys olivaceus [Gardell 1988, Reverter 1997, Laethem 1996, Srivastava 2003]
- serum; Rattus norvegicus [Uratani 2000]

Post-translational modification:
- glycoprotein (recombinant enzyme expressed in Pichia pastoris); Homo sapiens [Reverter 1998]
- proteolytic modification (in silico conversion of zymogen into the primary cleavage state using available X-ray structures to investigate its spontaneous dissociation process of the prosegment from its associated enzyme domain using steered molecular dynamics simulation. The cleavage substantially destabilizes most of the hydrogen bonds at the prosegment-enzyme interface. During prosegment unbinding, the enzyme shows first rupture in the globular domain and then in the connecting segment); Homo sapiens [Jitonnom 2012]
- proteolytic modification (synthesized as procarboxypeptidase A2); Homo sapiens [Reverter 1997]
- proteolytic modification (the proCPA2 is activated by cleavage by trypsin); Homo sapiens [Laethem 1996, Reverter 1998]
- proteolytic modification (the proCPA2 is activated by proteoltyic cleavage); Paralichthys olivaceus, Homo sapiens [Srivastava 2003, Jimenez 2003]

Variants:
- differential comparison of the activation domain of the proenzyme with three site-directed mutants of different conformational stability by determination of hydrogen exchange using deuterated MALDI-TOF mass spectrometry, overview; Homo sapiens [Villanueva 2000]

Subunits:
- differential comparison of the activation domain of the proenzyme with three site-directed mutants of different conformational stability by determination of hydrogen exchange using deuterated MALDI-TOF mass spectrometry, overview; Homo sapiens [Villanueva 2000]
- structure-function relationship, three-dimensional structure, secondary structure, NMR analysis at pH 7.0, 25°C, hydrogen exchange analysis in unfolding, overview; Homo sapiens [Jimenez 2003]
- x * 34000, recombinant enzyme, SDS-PAGE; Homo sapiens [Laethem 1996]
- x * 45000, recombinant proenzyme, SDS-PAGE; Homo sapiens [Reverter 1998]

Molecular weight:
- 34000 Da (x * 34000, recombinant enzyme, SDS-PAGE); Homo sapiens [Laethem 1996]
- 45000 Da (x * 45000, recombinant proenzyme, SDS-PAGE); Homo sapiens [Reverter 1998]

pH optimum:
- 7.4 (assay at); Homo sapiens [Laethem 1996]
- 7.5 (assay at); Homo sapiens [Reverter 1998]

Temperature optimum:
- 25 °C (assay at); Homo sapiens [Laethem 1996]

pI:
- 8.7 (sequence calculation); Paralichthys olivaceus [Srivastava 2003]

Thermal stability:
- 60 °C (half-life of purified recombinant CPA2 is 24 min, and 8fold longer than for CPA1); Homo sapiens [Laethem 1996]
- 90 °C (3 h, denturation, wild-type and mutant enzymes, determination of hydrogen exchange, after 30 min at room temperature prior to 10fold dilution with proton containing buffer, two mutants fail to denature); Homo sapiens [Villanueva 2000]

Stability:
- the denaturation with 5 M urea is fully reversible at pH 7.0, the enzyme shows a two state folding transition; Homo sapiens [Villanueva 2000]

Crystal structure:
- hanging drop vapour diffusion method at 4°C and at 20°C, procarboxypeptidase A2 is crystallized using vapour diffusion approach. The crystals belong to the monoclinic system spacegroup P21 and present one procarboxypeptidase A2 molecule per asymmetric unit; Homo sapiens [Reverter 1997]

Cloning:
- DNA and amino acid sequence determination and analysis of the preproenzyme, phylogenetic analysis; Paralichthys olivaceus [Srivastava 2003]
- DNA and amino acid sequence determination and analysis, expression of the pro-CPA2 in Saccharomyces cerevisiae; Homo sapiens [Laethem 1996]
- DNA and amino acid sequence determination and analysis, genetic structure, chromosomal localization at 7q32, quantitative expression analysis, low expression level in genomic regions associated with Silver-Russell syndrome disease, overview; Homo sapiens [Bentley 2003]
- overexpression of the proenzyme in Pichia pastoris; Homo sapiens [Reverter 1998]
- procarboxypeptidase A2 is expressed in Pichia pastoris; Homo sapiens [Reverter 1997]

Purification:
- from mesenteric arterial bed perfusate; Rattus norvegicus [Pereira 2012]
- recombinant pro-CPA2 from Saccharomyces cerevisiae by hydrophobic interaction and anion exchange chromatography to homogeneity; Homo sapiens [Laethem 1996]
- recombinant proenzyme from Pichia pastoris by hydrophobic interaction and anion exchange chromatography; Homo sapiens [Reverter 1998]

Renaturation:
- the denaturation with 5 M urea is fully reversible at pH 7.0, the enzyme shows a two state folding transition; Homo sapiens [Villanueva 2000]

Enzyme: EC 3.4.17.15: carboxypeptidase A2.
Class: Hydrolases > Acting on peptide bonds (peptidases) > Metallocarboxypeptidases
Synonyms: ADA2, carboxypeptidase-A2, CP-A2, CPA2
Protein:
- Rattus norvegicus, Homo sapiens [Gardell 1988, Reverter 1997, Laethem 1996, Villanueva 2000, Reverter 1998, Bentley 2003, Jimenez 2003, Pereira 2012]
- Hessian fly; Mayetiola destructor [Liu 2006]
- male wistar rat; Rattus norvegicus [Uratani 2000]
- CPA2 (P48052); Homo sapiens [Jitonnom 2012]
- CPA2 (Q8AXN5) (preprocarboxypeptidase A2; Japanese flounder, female); Paralichthys olivaceus [Srivastava 2003]
Names used:
- ADA2; Homo sapiens [Villanueva 2000, Jimenez 2003]
- carboxypeptidase-A2; Mayetiola destructor [Liu 2006]
- CP-A2; Mayetiola destructor [Liu 2006]
- CPA2; Homo sapiens, Rattus norvegicus, Paralichthys olivaceus [Laethem 1996, Uratani 2000, Srivastava 2003, Bentley 2003]

References:
[Gardell 1988] Gardell, S.J.; Craik, C.S.; Clauser, E.; Goldsmith, E.J.; Stewart, C.B.; Graf, M.; Rutter, W.J. A novel rat carboxypeptidase, CPA2: characterization, molecular cloning, and evolutionary implications on substrate specificity in the carboxypeptidase gene family (1988), J. Biol. Chem., 263, 17828-17836.
[Reverter 1997] Reverter, D.; Garcia-Saez, I.; Catasus, L.; Vendrell, J.; Coll, M.; Aviles, F.X. Characterization and preliminary x-ray diffraction analysis of human pancreatic procarboxypeptidase A2 (1997), FEBS Lett., 420, 7-10.
[Laethem 1996] Laethem, R.M.; Blumenkopf, T.A.; Cory, M.; Elwell, L.; Moxham, C.P.; Ray, P.H.; Walton, L.M.; Smith, G.K. Expression and characterization of human pancreatic preprocarboxypeptidase A1 and preprocarboxypeptidase A2 (1996), Arch. Biochem. Biophys., 332, 8-18.
[Uratani 2000] Uratani, Y.; Takiguchi-Hayashi, K.; Miyasaka, N.; Sato, M.; Jin, M.; Arimatsu, Y. Latexin, a carboxypeptidase A inhibitor, is expressed in rat peritoneal mast cells and is associated with granular structures distinct from secretory granules and lysosomes (2000), Biochem. J., 346, 817-826.
[Srivastava 2003] Srivastava, A.S.; Kurokawa, T.; Suzuki, T. Molecular cloning and cDNA sequence analysis of carboxypeptidases A1, A2 and B from the Japanese flounder Paralichthys olivaceus (2003), Comp. Biochem. Physiol. B, 135, 593-599.
[Villanueva 2000] Villanueva, J.; Canals, F.; Villegas, V.; Querol, E.; Aviles, F.X. Hydrogen exchange monitored by MALDI-TOF mass spectrometry for rapid characterization of the stability and conformation of proteins (2000), FEBS Lett., 472, 27-33.
[Liu 2006] Liu, X.; Fellers, J.P.; Zhu, Y.C.; Mutti, N.S.; El-Bouhssini, M.; Chen, M.S. Cloning and characterization of cDNAS encoding carboxypeptidase-like proteins from the gut of Hessian fly larvae Mayetiola destructor (Say) (2006), Insect Biochem. Mol. Biol., 36, 665-673.
[Reverter 1998] Reverter, D.; Ventura, S.; Villegas, V.; Vendrell, J.; Aviles, F.X. Overexpression of human procarboxypeptidase A2 in Pichia pastoris and detailed characterization of its activation pathway (1998), J. Biol. Chem., 273, 3535-3541.
[Bentley 2003] Bentley, L.; Nakabayashi, K.; Monk, D.; Beechey, C.; Peters, J.; Birjandi, Z.; Khayat, F.E.; Patel, M.; Preece, M.A.; Stanier, P.; Scherer, S.W.; Moore, G.E. The imprinted region on human chromosome 7q32 extends to the carboxypeptidase A gene cluster: an imprinted candidate for Silver-Russell syndrome (2003), J. Med. Genet., 40, 249-256.
[Jimenez 2003] Jimenez, M.A.; Villegas, V.; Santoro, J.; Serrano, L.; Vendrell, J.; Aviles, F.X.; Rico, M. NMR solution structure of the activation domain of human procarboxypeptidase A2 (2003), Protein Sci., 12, 296-305.
[Jitonnom 2012] Jitonnom, J.; Sontag, C. Comparative study on activation mechanism of carboxypeptidase A1, A2 and B: first insights from steered molecular dynamics simulations (2012), J. Mol. Graph. Model., 38, 298-303.
[Pereira 2012] Pereira, H.; Souza, L.; Costa-Neto, C.; Salgado, M.; Oliveira, E. Carboxypeptidases A1 and A2 from the perfusate of rat mesenteric arterial bed differentially process angiotensin peptides (2012), Peptides, 33, 67-76.